Pathway figure: Synthetic biology in mammalian cells: Next generation research tools and therapeutics
Paper: Synthetic biology in mammalian cells: Next generation research tools and therapeutics. Florian Lienert, et al. Nat Rev Mol Cell Biol. ;15(2):95-107. PMC4032074, F1

Caption: a | Tools for transcriptional control. DNA-binding domains from transcription factors (TFs) such as LacI, TetR or GAL4 are fused to protein domains that activate or repress transcription in mammalian cells, . These artificial transcription factors regulate genes that contain their target-binding sites. Synthetic transcription factors based on zinc-fingers (ZFs), transcription activator-like effectors (TALEs), and clustered regularly interspaced short palindromic repeats (CRISPR)– can be used to target any endogenous genomic region. b | Tools for RNA control. Aptamers can bind to proteins or small molecules. Addition of a protein-binding aptamer to an intron has been used to control the exclusion of an alternatively spliced exon (Ex2). When combined with ribozymes, aptamers can degrade the RNAs in which they reside. Similarly, aptamers placed in 5′ untranslated regions (UTRs) can regulate translation. mRNA translation can also be controlled by placing combinations of sequences complementary to endogenous microRNAs (miRNAs) in the mRNA 3′ UTR. c | Tools for protein turnover regulation. Ligand-induced protein degradation has been achieved by fusing a degradation recognition site (degron) to the target protein. In the presence of a ligand, the degron is bound by an E3 ubiquitin ligase complex. Alternatively, a ligand-induced degradation (LID) domain can be fused to the protein of interest. The LID domain mediates ligand-dependent degradation. This approach can also stabilize the target protein, by using a modified degradation domain (DD), the activity of which is blocked by a ligand. d | Tools for signalling pathway engineering. Rerouting the signalling of cell surface receptors can be achieved by engineering their ligand specificity. Intracellular receptor domains have been modified by fusing the intracellular receptor domains with a tobacco etch virus (TEV) protease cleavage peptide followed by an artificial transcription factor, . In the shown example, the TEV peptide was fused to a SRC-homology 2 (SH2) protein signalling domain, which leads to its recruitment to the receptor upon activation and subsequent release of the transcription factor. Chimeric antigen receptors (CARs) are synthetic T cell receptors that enable the retargeting of T cell activity towards cells with the targeted surface antigen. Rerouting of intracellular signalling proteins has been achieved by reengineering their interaction domain such that it only recognizes an engineered binding partner but not the natural occurring counterpart. Alternatively, proteins have been brought into close proximity to each other by fusing them to protein dimerization domains, which are either constitutively active or induced by small molecules or light, , , . Inteins and split (trans-acting) inteins are proteins that can self-excise and ligate the peptides fused to them. e | Tools for genome engineering. Recombinases catalyse the recombination of a pair of short target sequences (triangles), which are pre-integrated into the genome. Depending on the target sequence configuration, DNA elements can be inserted, deleted, inverted or replaced. Nucleases fused to DNA-binding factors such as zinc-finger nucleases (ZFNs), or TALE nucleases (TALENs), as well as CRISPR-based systems– have been used to induce a double-strand break at any given DNA locus. Upon double-strand break formation, the non-homologous end joining (NHEJ) or homologous recombination pathway induces a mutation or insertion of sequence fragments, respectively. GPCR, G protein-coupled receptor; ORF, open reading frame; RTK, receptor Tyr kinase.
